FBXL18: innate immunity interactions
Curated in InnateDB. Organism: Homo sapiens.

CUL1 physically associates with FBXL18 (physical association). anti tag coimmunoprecipitation, epithelial cell, embryonic kidney cell line, PMID 21145461
NEDD8 physically associates with FBXL18 (physical association). anti tag coimmunoprecipitation, epithelial cell, embryonic kidney cell line, PMID 21145461